CAMK1D (calcium/calmodulin dependent protein kinase ID)
Homo sapiens, CollecTRI2

Regulator class: candidate transcription cofactor
Content: signed links from curated resources and from text mining of abstracts (ExTRI2); counts in brackets are statements of an increase or a decrease

Activated targets (1):
- LGALS4 (galectin 4): ExTRI2; PMID 16324104

Repressed targets (2):
- AGRP (agouti related neuropeptide): ExTRI2 (1 up, 1 down); PMID 37277610
- NPY (neuropeptide Y): ExTRI2 (1 up, 1 down); PMID 37277610
